Pathway figure: Differentially expressed genes in the TGFB signaling pathway
Paper: Genomewide RNA expression profiling in lung identifies distinct signatures in idiopathic pulmonary arterial hypertension and secondary pulmonary hypertension. Revathi Rajkumar, et al. Am J Physiol Heart Circ Physiol. 2010 Apr;298(4):H1235-H1248. PMC2853417, F5
Automatic matches of the figure's words to Homo sapiens gene names (unchecked): BMP2, NODAL, TFE3, VDR, RUNX2, RUNX3, GSC, TLX2

Caption: Differentially expressed genes in the TGF-β signaling pathway. Green indicates downregulation, red indicates upregulation, and color intensity is proportional to fold change. Bold typeface represents genes differentially expressed in PAH samples relative to normal controls (q ≤ 5%). Red diamonds indicate genes differentially expressed in PAH samples relative to both normal controls and PH secondary to IPF (q ≤ 5%). BMP2/4/7, bone morphogenic protein 2/4/7; c-Raf, v-raf-1 murine leukemia viral oncogene homolog 1; CBP, CBP/P300; FoxH1, forkhead box H1; GRB2, growth factor receptor-bound protein 2; GSC, goosecoid homeobox; HDAC1, histone deacetylase 1; Hoxc8, homeobox C8; HPK1, mitogen-activated protein kinase kinase kinase kinase 1; MEK1/2, MAP 2 kinase 1; MIS, anti-Mullerian hormone; MKK4, mitogen-activated protein kinase kinase 4; Nkx2.5, NK2 transcription factor related, locus 5; OAZ (synonym ZNF423), zinc finger protein 423; PAI-1, serpin peptidase inhibitor, clade E; PIASγ, protein inhibitor of activated STAT, 4; PITX2, paired-like homeodomain 2; Runx2, runt-related transcription factor 2; Runx3, runt-related transcription factor 3; SARA, zinc finger, FYVE domain containing 9; Smad1/5/8, SMAD family member 1/5/8; Smad2/3, SMAD family member 2/3; Smad4, SMAD family member 4; Smad6, SMAD family member 6; Smad7, SMAD family member 7; Smurf, SMAD-specific E3 ubiquitin protein ligase; SOS, member of growth factor receptor-bound protein 2; TAB1, mitogen-activated protein kinase kinase kinase 7 interacting, protein 1; TAK1 (synonym MAP3K7), mitogen-activated protein kinase kinase kinase 7; TFE3, transcription factor binding to IGHM enhancer 3; TGIF, TGF-B-induced factor homeobox; TLX2, T-cell leukemia homeobox 2; VDR, vitamin D (1,25-dihydroxyvitamin D3) receptor.
